RIC1 (SGD:S000004029)
GO-CAM causal activity model. Organism: Saccharomyces cerevisiae S288C.

Annotated activities:
- RIC1 acts in intracellular protein transport [mutant phenotype: PMID 11160819]
- RIC1 acts in retrograde transport, endosome to Golgi [physical interaction: PMID 10990452]
Other statements:
- RIC1 (contributes to guanyl-nucleotide exchange factor activity (input YPT6)) [physical interaction: PMID 10990452]
- RIC1 (contributes to guanyl-nucleotide exchange factor activity) [direct assay: PMID 10990452]
- RIC1 (located in Golgi membrane) [direct assay: PMID 10990452]
- RIC1 (located in cis-Golgi network) [direct assay: PMID 24924636]
- RIC1 (located in cytosol) [high throughput direct assay: PMID 26928762]
- RIC1 (part of Ric1-Rgp1 guanyl-nucleotide exchange factor complex) [physical interaction: PMID 10990452]
- RIC1 (part of guanyl-nucleotide exchange factor complex) [direct assay: PMID 10990452]